Pathway figure: Scheme for the involvement of the mitochondrial apoptosis pathway in BA6-induced cytotoxicity in A549 cells
Paper: BA6 Induces Apoptosis via Stimulation of Reactive Oxygen Species and Inhibition of Oxidative Phosphorylation in Human Lung Cancer Cells. Meng-Hsuan Cheng, et al. Oxid Med Cell Longev. 2019;2019:6342104. PMC6530211, F8
Automatic matches of the figure's words to Homo sapiens gene names (unchecked): CASP1, CASP14, CASP7, CASP2, CASP12, CASP4, CASP5, CASP6, CASP3, CASP9, CASP10, CASP8

Caption: The scheme for the involvement of the mitochondrial apoptosis pathway in BA6-induced cytotoxicity in A549 cells. BA6 causes ROS accumulation, depolarization of mitochondrial membrane potential, exhaustion of ATP, inhibition of OXPHOS, and increase of cytochrome C release to cytoplasm, which results in caspase activation towards the intrinsic (mitochondria-mediated) apoptosis pathway.
